Functional alterations of mitochondria in breast cancer cells
Mitochondrial Flexibility of Breast Cancers: A Growth Advantage and a Therapeutic Opportunity. Angelica Avagliano, et al. Cells. 2019 May;8(5):401. PMC6562467, Figure 4

Functional alterations of mitochondria in breast cancer cells. Glucose carbon, which is mainly used for lactate production, is directed away from the TCA cycle and fatty acid (FA) synthesis. In this context, glutamine carbon feeds the TCA cycle and contributes to FA synthesis through the reductive pathway. The reductive carboxylation is supported by a disturbance in the redox ratio of mitochondria due to the aberrant function of the ETC, which decreases the NAD+/NADH ratio. This ratio is dissipated in part through the transfer of reducing equivalents from NADH to NADPH, which in turn may drive the NADPH-dependent reductive carboxylation of glutamine by isocitrate dehydrogenase 1 (IDH1) and IDH2. All these processes are further enhanced during hypoxia. Moreover, cells with ETC dysfunction use pyruvate, which is formed during glycolysis, to produce aspartate, which is important for cell proliferation and survival.
